Organism: Nitrosomonas europaea (strain ATCC 19718 / CIP 103999 / KCTC 2705 / NBRC 14298)

Sub-pathway: heme A from heme O
Step 1 of 1: Heme A synthase, gene ctaA (NE0431), UniProt Q82X64, EC 1.17.99.9
  Fe(II)-heme o + 2 A + H2O => Fe(II)-heme a + 2 AH2 [RHEA:63388]
  Cofactors: heme b
  Location: Cell membrane; Multi-pass membrane protein
  Evidence for the pathway: by sequence model

Pathway: heme A biosynthesis (porphyrin-containing compound metabolism) in Nitrosomonas europaea (strain ATCC 19718 / CIP 103999 / KCTC 2705 / NBRC 14298).
